Organism: Rattus norvegicus
Source: iPTMnet
Note: the organism is that of the substrates

Substrates (phosphorylation sites) (2):
- Crtc1 (CREB regulated transcription coactivator 1): S151 (UniProt); PMID 19244510
- Irs1 (insulin receptor substrate 1): S789 (UniProt); PMID 12006586

Enzyme: SIK2
